OR51A4 (olfactory receptor, family 51, subfamily A, member 4)
Signalling relations curated in SPIKE. Organism: Homo sapiens.

Member of: Olfactory receptors-F51 (family)